# Involuntary Movements
Organism: Homo sapiens
Source: DisGeNet, disease

Members (6):
1. CP, DRD2, HTR2A, OPRM1, PDYN, PPP1R1B